HIV-1 dynamics in vivo: virion clearance rate, infected cell life-span, and viral generation time (CellML model, repository ModelEngineering/ExplorerSB)

Publication: PMID 8599114

This CellML model represents the second model in the published paper (which includes the effects of treatment with ritonavir). The model runs in both COR and PCEnv, the units have been checked and they are consistent. The simulation output from the CellML model looks reasonable, however we were unable to check it against the original model results as the paper does not contain any simulation graphs. Please note that the value of the initial condition of T_star and the parameters k and N were not definied in the paper so these have been set to 0, 2.4e-5, and 774 respectively, according to the values which were defined in Perelson et al. 1993.
ABSTRACT: A new mathematical model was used to analyze a detailed set of human immunodeficiency virus-type 1 (HIV-1) viral load data collected from five infected individuals after the administration of a potent inhibitor of HIV-1 protease. Productively infected cells were estimated to have, on average, a life-span of 2.2 days (half-life t 1/2 = 1.6 days), and plasma virions were estimated to have a mean life-span of 0.3 days (t 1/2 = 0.24 days). The estimated average total HIV-1 production was 10.3 x 10(9) virions per day, which is substantially greater than previous minimum estimates. The results also suggest that the minimum duration of the HIV-1 life cycle in vivo is 1.2 days on average, and that the average HIV-1 generation time--defined as the time from release of a virion until it infects another cell and causes the release of a new generation of viral particles--is 2.6 days. These findings on viral dynamics provide not only a kinetic picture of HIV-1 pathogenesis, but also theoretical principles to guide the development of treatment strategies.
The original paper reference is cited below:
HIV-1 dynamics in vivo: virion clearance rate, infected cell life-span, and viral generation time, Alan S. Perelson, Avidan U. Neumann, Martin Markowitz, John M. Leonard, and David D. Ho, 1996, Science, 271, 1582-1586. PubMed ID: 8599114

Component T
  values: T = 170000 per ml
Component T_star
  values: T_star = 0 per ml, k = 2.4e-05 second order rate constant
  d(T_star)/dtime = k * VI * T - delta * T_star
Component VI
  values: VI = 216000 per ml
  d(VI)/dtime = -c * VI
Component VNI
  values: VNI = 0 per ml, N = 774
  d(VNI)/dtime = N * delta * T_star - c * VNI
Component V
  V = VI + VNI
Component kinetic_parameters
  values: c = 3.07 first order rate constant, delta = 0.49 first order rate constant